SEC10 (SGD:S000004156)
Organism: Saccharomyces cerevisiae S288C
Type: Gene Ontology causal activity model

Annotated activities:
- SEC10 has no recorded molecular function [GO_REF:0000015]
- SEC10 acts in Golgi to plasma membrane transport [PMID 7026045]
- SEC10 acts in exocytosis [PMID 6996832]
Other statements:
- SEC10 (located in cellular bud neck) [PMID 26928762]
- SEC10 (located in mating projection tip) [PMID 19053807]
- SEC10 (part of exocyst) [PMID 8978675]